Phenylpropanoid biosynthesis in Ammi majus (Bishop's weed)

Class: Aromatic compound metabolism

Member: Caffeic acid 3-O-methyltransferase, gene COMT, UniProt Q6T1F5, EC 2.1.1.68
  (E)-caffeate + S-adenosyl-L-methionine => (E)-ferulate + S-adenosyl-L-homocysteine + H(+) [RHEA:20225] PMID:15009205
  (E)-5-hydroxyferulate + S-adenosyl-L-methionine => (E)-sinapate + S-adenosyl-L-homocysteine + H(+) [RHEA:60952] PMID:15009205
  Regulation: Inhibited by Cu(2+), and to a lesser extent by Ni(2+), Mn(2+), Co(2+), Fe(3+) and Zn(2+). Unaffected by Fe(2+) and Mg(2+).
  Evidence for the pathway: by similarity
